Lsm3: innate immunity interactions
Curated in InnateDB. Organism: Mus musculus.

Lsm3 interacts with Tal1 (physical association; Lsm3 dna). chromatin immunoprecipitation assay, hematopoietic progenitor cell, hematopoietic cell line, PMID 19346495